ACKR3 (chemokine (C-X-C motif) receptor 7)
Signalling relations curated in SPIKE. Organism: Homo sapiens.

Member of: Rhodopsin-gamma (family)
Upstream: HIC1 regulates (effect not stated) ACKR3 by transcription regulation [Van Rechem 2009, PMID 19525223]
Interacts with: GRB2 [PMID 17474147]